Organism: Shewanella sp MR-4
Source: RegPrecise 3
Regulator type: RNA regulatory element
Size: 3 genes in 3 operons
Method: comparative genomics reconstruction; positions are relative to the first gene's start codon

Regulated operons:
- Shewmr4_2805. Element: TTATTGTGAAAGGCA... at -196 (score 76.2). Genes: Shewmr4_2805: Chitinase (EC 3.2.1.14).
- Shewmr4_3376. Element: ACTGACGAACAGGCA... at -176 (score 55.2). Genes: Shewmr4_3376: Hypothetical secreted protein.
- cbp. Element: CCACCGTATTTGGCA... at -222 (score 72.8). Genes: cbp (Shewmr4_3027): Chitin and N-acetylglucosamine-binding protein.

Regulon: GEMM_RNA_motif regulon
Biological process: Second messenger response
Effector: Cyclic diguanylate
Regulator family: RF01051
Regulog: GEMM_RNA_motif - Shewanellaceae
